Plekhg5 (pleckstrin homology and RhoGEF domain containing G5)
Mus musculus, PhosphoSitePlus regulatory sites

UniProt: Q66T02

Modified sites with a known effect (3):
- S92 phosphorylation: SVLARNVsTRSCPPR | function: molecular association, regulation; intracellular localization; enzymatic activity, inhibited | process: cytoskeletal reorganization; cell adhesion, inhibited | protein binding: 14-3-3 beta (induced); RHOA (disrupted); 14-3-3 zeta (induced); 14-3-3 epsilon (induced); 14-3-3 gamma (induced) | note: inhibits targeting to cell border | PMID 23335514
- S806 phosphorylation: PTILRKSsNSLDSEH | function: molecular association, regulation; intracellular localization | protein binding: MPDZ (disrupted) | note: inhibits EC recruitment to cell junction | PMID 23253477
- S938 phosphorylation: PRLLKSKsEASLLQL | function: molecular association, regulation; intracellular localization; enzymatic activity, inhibited | process: cytoskeletal reorganization; cell adhesion, inhibited | protein binding: 14-3-3 beta (induced); RHOA (disrupted); 14-3-3 epsilon (induced); 14-3-3 gamma (induced) | note: inhibits targeting to cell border | PMID 23335514
